DHTD (cpd34180) in ModelSEED biochemistry

formula C17H15N5O2, charge 0, mass 321.338; SMILES O=C1NC(Cc2c[nH]c3ccccc23)C(=O)N/C1=C/c1cnc[nH]1; InChIKey ITXQTTPWGBFRNK-GIDUJCDVSA-N

Synonyms: dehydrohistidyltryptophyldiketopiperazine

MetaCyc CPD-17379

Formed in:
- O2 + Reduced flavin + HTD <=> 2 H2O + H+ + Flavin + DHTD (rxn40809)
Consumed in:
- DMAPP + DHTD => PPi + roquefortine C (rxn41966)